L-leucine biosynthesis in Streptomyces griseus subsp. griseus (strain JCM 4626 / CBS 651.72 / NBRC 13350 / KCC S-0626 / ISP 5235)

Class: Amino-acid biosynthesis

Sub-pathway: L-leucine from 3-methyl-2-oxobutanoate
Step 2 of 4: 3-isopropylmalate dehydratase large subunit, gene leuC (SGR_1929), UniProt B1VZ03, EC 4.2.1.33
  (2R,3S)-3-isopropylmalate = (2S)-2-isopropylmalate [RHEA:32287]
  Cofactors: [4Fe-4S] cluster
  Evidence for the pathway: by sequence model
Step 2 of 4: 3-isopropylmalate dehydratase small subunit, gene leuD (SGR_1928), UniProt B1VZ02, EC 4.2.1.33
  (2R,3S)-3-isopropylmalate = (2S)-2-isopropylmalate [RHEA:32287]
  Function: Catalyzes the isomerization between 2-isopropylmalate and 3-isopropylmalate, via the formation of 2-isopropylmaleate.
  Evidence for the pathway: by sequence model
Step 3 of 4: 3-isopropylmalate dehydrogenase, gene leuB (SGR_1983), UniProt B1VZ57, EC 1.1.1.85
  (2R,3S)-3-isopropylmalate + NAD(+) = 4-methyl-2-oxopentanoate + CO2 + NADH [RHEA:32271]
  Cofactors: Mg(2+), Mn(2+)
  Location: Cytoplasm
  Evidence for the pathway: by sequence model
